Reaction: H2O + 4-(4-Deoxy-alpha-D-gluc-4-enuronosyl)-D-galacturonate <-> D-Galacturonate + 5-Dehydro-4-deoxy-D-glucuronate (SABIO-RK)